SBML model, repository sybila/bn-ck-analysis: Mammalian Cell Cycle

Publication: PMID 19118495

BACKGROUND: In breast cancer, overexpression of the transmembrane tyrosine kinase ERBB2 is an adverse prognostic marker, and occurs in almost 30% of the patients. For therapeutic intervention, ERBB2 is targeted by monoclonal antibody trastuzumab in adjuvant settings; however, de novo resistance to this antibody is still a serious issue, requiring the identification of additional targets to overcome resistance. In this study, we have combined computational simulations, experimental testing of simulation results, and finally reverse engineering of a protein interaction network to define potential therapeutic strategies for de novo trastuzumab resistant breast cancer. RESULTS: First, we employed Boolean logic to model regulatory interactions and simulated single and multiple protein loss-of-functions. Then, our simulation results were tested experimentally by producing single and double knockdowns of the network components and measuring their effects on G1/S transition during cell cycle progression. Combinatorial targeting of ERBB2 and EGFR did not affect the response to trastuzumab in de novo resistant cells, which might be due to decoupling of receptor activation and cell cycle progression. Furthermore, examination of c-MYC in resistant as well as in sensitive cell lines, using a specific chemical inhibitor of c-MYC (alone or in combination with trastuzumab), demonstrated that both trastuzumab sensitive and resistant cells responded to c-MYC perturbation. CONCLUSION: In this study, we connected ERBB signaling with G1/S transition of the cell cycle via two major cell signaling pathways and two key transcription factors, to model an interaction network that allows for the identification of novel targets in the treatment of trastuzumab resistant breast cancer. Applying this new strategy, we found that, in contrast to trastuzumab sensitive breast cancer cells, combinatorial targeting of ERBB receptors or of key signaling intermediates does not have potential for treatment of de novo trastuzumab resistant cells. Instead, c-MYC was identified as a novel potential target protein in breast cancer cells.

Compartments: extracellular; cytosol

Species
- EGF: symbol S_17; in extracellular; fixed. Epidermal growth factor UniProt ID: P01133 Gene Name: EGF Gene ID: 1950
- IGF1R: symbol S_1; in cytosol; initial 0; levels 0-1. Insulin-like growth factor 1 receptor [Homo sapiens (human)]
- CycE1: symbol S_2; in cytosol; initial 0; levels 0-1. Cyclin E1 [Homo sapiens (human)]
- p27: symbol S_3; in cytosol; initial 0; levels 0-1. cyclin-dependent kinase inhibitor 2B (CDKN2B) UniProt Accession ID: P42772 cyclin-dependent kinase inhibitor 1A (CDKN1A) UniProt Accession ID: Q6FI05 cyclin-dependent kinase inhibitor 1B (CDKN1B) UniProt
- CDK6: symbol S_4; in cytosol; initial 0; levels 0-1. cyclin-dependent kinase 6 [Homo sapiens (human)]
- ErbB1_2: symbol S_5; in cytosol; initial 0; levels 0-1. Heterodimer composed of ErbB1-and ErbB2-receptor: Epidermal growth factor receptor UniProt ID: P00533
- ERa: symbol S_6; in cytosol; initial 0; levels 0-1. Estrogen receptor 1 [Homo sapiens (human)]
- CDK4: symbol S_7; in cytosol; initial 0; levels 0-1. Cyclin-dependent kinase 4 [Homo sapiens(human)]
- CycD1: symbol S_8; in cytosol; initial 0; levels 0-1. Cyclin D1 [Homo sapiens
- pRB: symbol S_9; in cytosol; initial 0; levels 0-1. Retinoblastoma 1 [Homo sapiens(human)]
- cMYC: symbol S_10; in cytosol; initial 0; levels 0-1. v-myc myelocytomatosis viral oncogene homolog UniProt ID: P01106
- p21: symbol S_11; in cytosol; initial 0; levels 0-1. Cyclin-dependent kinase inhibitor 1A (p21, Cip1) [Homo sapiens(human)]
- ErbB2: symbol S_12; in cytosol; initial 0; levels 0-1. v-erb-b2 erythroblastic leukemia viral oncogene homolog 2, neuro/glioblastoma derived oncogene homolog (avian)
- ErbB1: symbol S_13; in cytosol; initial 0; levels 0-1. Epidermal growth factor receptor UniProt ID: P00533 Gene Name: EGFR
- ErbB1_3: symbol S_14; in cytosol; initial 0; levels 0-1. Heterodimer composed of ErbB1-and ErbB3-receptor: Epidermal growth factor receptor UniProt ID: P00533
- MEK1: symbol S_15; in cytosol; initial 0; levels 0-1. Mitogen-activated protein kinase kinase 1 [Homo sapiens(human)]
- ErbB3: symbol S_16; in cytosol; initial 0; levels 0-1. v-erb-b2 erythroblastic leukemia viral oncogene homolog 3 (avian) Receptor tyrosine-protein kinase erbB-3
- Akt1: symbol S_18; in cytosol; initial 0; levels 0-1. v-akt murine thymoma viral oncogene homolog 1 [Homo sapiens(human)]
- CDK2: symbol S_19; in cytosol; initial 0; levels 0-1. Cyclin-dependent kinase 2 [Homo sapiens(human)]
- ErbB2_3: symbol S_20; in cytosol; initial 0; levels 0-1. Heterodimer composed of ErbB1-and ErbB2-receptor: Receptor tyrosine-p

Logical rules
- IGF1R: level 1 if S_6 = 1 and not (S_20 = 1) or S_18 = 1 and not (S_20 = 1); otherwise 0
   inputs: Akt1 (activates), ERa (activates), ErbB2_3 (inhibits)
   IGF1R can be activated by Akt1 or ERa. ErbB2_3 is an inhibitor of IGF1R and is dominant over both activators [1].
- CycE1: level 1 if S_10 = 1; otherwise 0
   inputs: cMYC (activates)
   cMYC activates CycE1 [1].
- p27: level 1 if S_6 = 1 and not (S_10 = 1 or S_19 = 1 or S_18 = 1 or S_7 = 1); otherwise 0
   inputs: cMYC (inhibits), CDK4 (inhibits), Akt1 (inhibits), CDK2 (inhibits), ERa (activates)
   ERa activates p27. Akt1, CDK2, CDK4, and cMYC are all inhibitors of p27 and each one is individually sufficient to inhibit ERa's activation of p27 [1].
- CDK6: level 1 if S_8 = 1; otherwise 0
   inputs: CycD1 (activates)
   CDK6 is activated by CycD1 [1].
- ErbB1_2: level 1 if S_13 = 1 and S_12 = 1; otherwise 0
   inputs: ErbB1 (activates), ErbB2 (activates)
   ErbB1 and ErbB2 are both required to activate ErbB1_2 [1].
- ERa: level 1 if S_18 = 1 or S_15 = 1; otherwise 0
   inputs: Akt1 (activates), MEK1 (activates)
   Akt1 or Mek1 can each individually activate ERa [1].
- CDK4: level 1 if S_8 = 1 and not (S_11 = 1 or S_3 = 1); otherwise 0
   inputs: CycD1 (activates), p27 (inhibits), p21 (inhibits)
   CDK4 is activated by CycD1 and inhibited by p21 or p27. Both p21 and p27's negative activity s dominant over CycD1 [1].
- CycD1: level 1 if S_18 = 1 and S_6 = 1 and S_10 = 1 or S_15 = 1 and S_6 = 1 and S_10 = 1; otherwise 0
   inputs: cMYC (activates), Akt1 (activates), ERa (activates), MEK1 (activates)
   ERa and cMYC are both required for activation of CycD1. In addition, either AKT1 or MEK1 are required to activate CycD1 [1].
- pRB: level 1 if S_7 = 1 and S_4 = 1 or S_19 = 1 and S_4 = 1 and S_7 = 1; otherwise 0
   inputs: CDK6 (activates), CDK4 (activates), CDK2 (activates)
   The hyperphosphorylated form of pRB (represented as just pRB in this model) can be activated by the joint activity of CDK4 and CDK6 or alternately by the joint activity of CDK4, CDK6 and CDK2 [1].
- cMYC: level 1 if S_18 = 1 or S_15 = 1 or S_6 = 1; otherwise 0
   inputs: Akt1 (activates), MEK1 (activates), ERa (activates)
   AKT1 or ERa or MEK1 can each independently activate cMYC [1].
- p21: level 1 if S_6 = 1 and not (S_18 = 1 or S_7 = 1 or S_10 = 1); otherwise 0
   inputs: CDK4 (inhibits), cMYC (inhibits), Akt1 (inhibits), ERa (activates)
   p21 is activated by ERa. Akt1, CDK4, and cMYC are all inhibitors of p21 and each are sufficient to suppress the activation of ER1 [1].
- ErbB2: level 1 if S_17 = 1; otherwise 0
   inputs: EGF (activates)
   EGF activates ErbB2 [1].
- ErbB1: level 1 if S_17 = 1; otherwise 0
   inputs: EGF (activates)
   ErbB1 is activated by EGF [1].
- ErbB1_3: level 1 if S_13 = 1 and S_16 = 1; otherwise 0
   inputs: ErbB3 (activates), ErbB1 (activates)
   ErbB1 and ErbB3 are both required to activate ErbB1_3 [1].
- MEK1: level 1 if S_1 = 1 or S_13 = 1 or S_20 = 1 or S_14 = 1 or S_5 = 1; otherwise 0
   inputs: ErbB1 (activates), ErbB1_3 (activates), ErbB1_2 (activates), ErbB2_3 (activates), IGF1R (activates)
   Mek1 can be activated by ErbB1, ErbB1_2, ErbB1_3, ErbB2_3, or IGF1R [1].
- ErbB3: level 1 if S_17 = 1; otherwise 0
   inputs: EGF (activates)
   EGF activates ErbB3 [1].
- Akt1: level 1 if S_14 = 1 or S_5 = 1 or S_1 = 1 or S_13 = 1 or S_20 = 1; otherwise 0
   inputs: ErbB1 (activates), ErbB1_3 (activates), ErbB1_2 (activates), ErbB2_3 (activates), IGF1R (activates)
- CDK2: level 1 if S_2 = 1 and not (S_11 = 1 or S_3 = 1); otherwise 0
   inputs: CycE1 (activates), p27 (inhibits), p21 (inhibits)
   CDK2 is activated by CycE1. CDK2 is inhibited by both p21 and p27 independently. Each inhibitor is sufficient for the repression of CDK2 activity [1].
- ErbB2_3: level 1 if S_12 = 1 and S_16 = 1; otherwise 0
   inputs: ErbB3 (activates), ErbB2 (activates)
   ErbB2_3 is activated by ErbB2 and ErbB3 [1].